A KEGG ortholog group

Reactions catalysed
- cis,cis-3,6-Dodecadienoyl-CoA <=> trans,cis-Lauro-2,6-dienoyl-CoA (R04756)

Pathways
- Fatty acid degradation (map00071)

Functional classification
- Enzymes > 5. Isomerases > 5.3  Intramolecular oxidoreductases > 5.3.3  Transposing C=C bonds > 5.3.3.8  this ortholog

The ortholog described above: Delta3-Delta2-enoyl-CoA isomerase
KEGG ortholog K07517
Symbol: ECI1_2
EC: 5.3.3.8

Genes in model organisms
- Arabidopsis thaliana (thale cress): ECI1, IBR10
- Oryza sativa japonica (Japanese rice): 107275378, 107275410, 107277541, 4327088, 4339402, 4350260, 9266177

Cross-references
- GO: 0004165

References
- Goepfert S et al. Peroxisomal Delta(3),Delta(2)-enoyl CoA isomerases and evolution of cytosolic paralogues in embryophytes. Plant J 56:728-42 (2008) doi:10.1111/j.1365-313X.2008.03635.x
